FECH (Homo sapiens): relations recorded in Comparative Toxicogenomics Database
This database curates links between chemicals and genes. Its gene-to-gene pairs are inferred by rule, often only because both genes are linked to the same chemical, so the cited papers may not show a direct effect.

FECH has its expression controlled by NOG [PMID 27188386].
FECH has its state changed by OGA.
FECH is affected by 1-chloro-2,4-dinitrobenzene [PMID 20566472]; 4-hydroxynon-2-enal [PMID 12419474]; Bandrowski's base [PMID 20566472]; Bisphenol B [PMID 34186270]; CH-223191 [PMID 35412187]; Copper [PMID 2347080]; FREE Fe [PMID 30517741]; Iron [PMID 30517741]; Lactic Acid [PMID 20566472]; Mercury [PMID 2347080]; Selenium [PMID 19244175]; T-2 toxin [PMID 34581912]; Vitamin E [PMID 19244175]; acrylamide [PMID 32763439]; alpha-hexylcinnamaldehyde [PMID 20566472]; atrazine [PMID 22378314]; benzo[a]pyrene [PMID 22316170, 26238291, 26496743, 27901495, 35412187]; benzoic acid [PMID 20566472]; bisphenol A [PMID 29275510, 31601247, 32145629, 34186270]; bisphenol F [PMID 34186270]; butanal [PMID 26079696]; cadmium atom [PMID 24376830]; cadmium dichloride [PMID 25596134]; carcinogenic agent [PMID 22269147]; chloroacetaldehyde [PMID 25596134].
FECH is affected by cidofovir anhydrous [PMID 25596134]; cinnamyl alcohol [PMID 20566472]; cisplatin [PMID 25596134, 27392435]; clodronic acid [PMID 25596134]; copper(II) sulfate [PMID 19549813]; desferrioxamine B [PMID 30517741]; diazinon [PMID 22964155]; dioxygen [PMID 25596134]; disulfiram [PMID 20566472]; dorsomorphin [PMID 27188386]; doxorubicin [PMID 26873546, 29803840]; entinostat [PMID 27188386]; enzyme inhibitor [PMID 23301498]; ethanol [PMID 35412187]; eugenol [PMID 20566472]; fulvestrant [PMID 31601247]; gold molecular entity [PMID 34973136]; hexane [PMID 20566472]; hydrogen peroxide [PMID 12419474]; ifosfamide [PMID 25596134]; iron trichloride [PMID 30517741]; isoeugenol [PMID 20566472]; isoniazide [PMID 27438535, 30517741]; lead(0) [PMID 37386098]; mercury dibromide [PMID 26272509, 27188386].
FECH is affected by methyl salicylate [PMID 20566472]; methylmercury compound [PMID 2347080]; nickel sulfate [PMID 20566472]; ochratoxin A [PMID 32905824]; ozone [PMID 35430440]; p-chloromercuribenzoic acid [PMID 26272509, 27188386]; paracetamol [PMID 25704631, 33387578]; phenylmercury acetate [PMID 26272509, 27188386]; propan-2-ol [PMID 20566472]; sodium arsenite [PMID 25879800]; sodium dodecyl sulfate [PMID 20566472]; sulforaphane [PMID 31838189]; sunitinib [PMID 31533062]; temozolomide [PMID 31758290]; tributylstannane [PMID 2347080]; urethane [PMID 28818685]; valproic acid [PMID 23179753, 25979313, 27188386, 28001369]; zoledronic acid [PMID 24714768].